methanogenesis from methoxylated aromatic compounds

Organisms with evidence: Methanothermobacter thermautotrophicus
Source: MetaCyc
The source copy stores no step order; order and directions below are inferred from shared metabolites.

Identifier: PWY-8304
Synonyms: methoxydotrophic methanogenesis
Pathway class: C1 Compound Utilization and Assimilation; Methanogenesis
Expected taxonomic range: Euryarchaeota

Reactions in order:
1. coenzyme M + N5-methyltetrahydromethanopterin + 2 Na+ => methyl-CoM + tetrahydromethanopterin + 2 Na+ [out] (EC 2.1.1.86; 2.1.1.86-RXN)
   enzyme: methyl-H4MPT:coenzyme M methyltransferase, gene not recorded (protein MtrH subunit + MtrG subunit + MtrF subunit + MtrE subunit + MtrD subunit + MtrC subunit + MtrB subunit + MtrA subunit); cofactors: an iron-sulfur cluster, Coα-[α-(5-hydroxybenzimidazolyl)]-cobamide; inhibited by oxygen
   enzyme: methyl-H4MPT:coenzyme M methyltransferase [Methanothermobacter thermautotrophicus], encoded by mtrA
   enzyme: methyl-H4MPT:coenzyme M methyltransferase [Methanothermobacter thermautotrophicus], encoded by mtrB, mtrC, mtrD, mtrE, mtrF, mtrG, mtrH; located in plasma membrane
   follows step 2
2. a [methyl-Co(III) methoxylated-aromatic-compound-specific corrinoid protein] + tetrahydromethanopterin => a [Co(I) methoxylated-aromatic-compound-specific corrinoid protein] + N5-methyltetrahydromethanopterin + H+ (EC 2.1.1.384; RXN-22560)
   enzyme: tetrahydromethanopterin 5-methyltransferase, gene not recorded
   follows step 3
3. a methoxylated aromatic compound + a [Co(I) methoxylated-aromatic-compound-specific corrinoid protein] + H+ => a phenol + a [methyl-Co(III) methoxylated-aromatic-compound-specific corrinoid protein] (EC 2.1.1.382; RXN-22559)
   enzyme: methoxylated aromatic compound-corrinoid protein Co-methyltransferase, gene not recorded

Genes (8): mtrA, mtrB, mtrC, mtrD, mtrE, mtrF, mtrG, mtrH
